Trimethadione Predicted Metabolism Pathway new (PW176157)

Organism: Homo sapiens
Category: Metabolic

Summary:
Metabolites of Trimethadione are predicted with biotransformer.

Proteins:
Cytochrome P450 3A4 (CYP3A4, P08684)

Compounds and other labels in the diagram:
Liver; Trimethadione

References:
PMID 35536252